Pathway: D-ribose degradation
Organism: Oceanobacillus iheyensis (strain DSM 14371 / CIP 107618 / JCM 11309 / KCTC 3954 / HTE831)

Class: Carbohydrate metabolism

Sub-pathway: D-ribose 5-phosphate from beta-D-ribopyranose
Step 1 of 2: D-ribose pyranase, gene rbsD (OB2575), UniProt Q8ENB2, EC 5.4.99.62
  beta-D-ribopyranose = beta-D-ribofuranose [RHEA:25432]
  Location: Cytoplasm
  Function: Catalyzes the interconversion of beta-pyran and beta-furan forms of D-ribose.
  Evidence for the pathway: by sequence model
